Type: protein
Organism: Homo sapiens

Curated causal relations that act on it:
- calcium(2+) (small molecule) up-regulates the activity of [this protein] by chemical activation.
  Evidence (PMID 22535893; Homo sapiens): Cadherins are Ca(2+)-dependent cell-cell adhesion molecules that play critical roles in animal morphogenesis.

Regulated entity: CDH23
Identifier: Q9H251
Protein name: Cadherin-23